ESRP2: pathway-derived functional interactions
Reactome functional interaction network. Organism: Homo sapiens.

- ESRP2 is functionally linked, without direction, to [activation, inhibition, same complex, shared input] GTF2F1, GTF2F2, NCBP1, NCBP2, POLR2A, POLR2B, POLR2C, POLR2D, POLR2E, POLR2F, POLR2G, POLR2H, POLR2I, POLR2J, POLR2K, POLR2L.
- ESRP2 is functionally linked, without direction, to [activation, inhibition] HNRNPA1, PTBP1.
- ESRP2 is functionally linked, without direction, to [same complex, shared input] ESRP1, HNRNPF, HNRNPH1, HNRNPM, RBFOX2, TIA1, TIAL1.